Pathway: NAD(+) biosynthesis
Organism: Methylococcus capsulatus (strain ATCC 33009 / NCIMB 11132 / Bath)

Class: Cofactor biosynthesis

Sub-pathway: deamido-NAD(+) from nicotinate D-ribonucleotide
Step 1 of 1: Probable nicotinate-nucleotide adenylyltransferase, gene nadD (MCA1879), UniProt Q606Y2, EC 2.7.7.18
  nicotinate beta-D-ribonucleotide + ATP + H(+) = deamido-NAD(+) + diphosphate [RHEA:22860]
  Function: Catalyzes the reversible adenylation of nicotinate mononucleotide (NaMN) to nicotinic acid adenine dinucleotide (NaAD).
  Evidence for the pathway: by sequence model
